Organism: Mammalia
Source: CORUM 5.0

Subunits:
- Ehd2
- PACSIN1

Complex: Ehd2-PACSIN1 complex